zeaxanthin-beta-D-glucoside (cpd22962) in ModelSEED biochemistry

formula C46H66O7, charge 0, mass 730.0; SMILES CC1=C(/C=C/C(C)=C/C=C/C(C)=C/C=C/C=C(C)/C=C/C=C(C)/C=C/C2=C(C)C[C@@H](O[C@@H]3O[C@H](CO)[C@@H](O)[C@H](O)[C@H]3O)CC2(C)C)C(C)(C)C[C@H](O)C1; InChIKey BSWLTLQDCPLUPH-WSSMBQJOSA-N

MetaCyc CPD-11470

Formed in:
- Zeaxanthin + UDP-GLUCOSE <=> UDP + H+ + zeaxanthin-beta-D-glucoside (rxn21024, EC 2.4.1.276)
- UDP-glucose + Zeaxanthin <=> UDP + H+ + zeaxanthin-beta-D-glucoside (rxn37024, EC 2.4.1.276)
Consumed in:
- zeaxanthin-beta-D-glucoside + UDP-GLUCOSE <=> UDP + H+ + Zeaxanthin diglucoside (rxn21028, EC 2.4.1.276)
- UDP-glucose + zeaxanthin-beta-D-glucoside <=> UDP + H+ + Zeaxanthin diglucoside (rxn37026, EC 2.4.1.276)